One subsystem of Jerby2010_Liver_Metabolism (BioModels MODEL1009150002), a genome-scale metabolic model of an unnamed organism: 8 reactions and 9 genes.

1. N-acetylglucosamine kinase, EC 2.7.1.59
   N-Acetyl-D-glucosamine + ATP → N-Acetyl-D-glucosamine 6-phosphate + ADP + H+  (cytoplasm)
   Genes: 55577.1

2. N-acetylglucosamine-6-phosphate deacetylase, EC 3.5.1.25
   N-Acetyl-D-glucosamine 6-phosphate + H2O → Acetate + D-Glucosamine 6-phosphate  (cytoplasm)
   Genes: 51005.1

3. N-acetylglucosamine-6-phosphate synthase
   Acetyl-CoA + D-Glucosamine 6-phosphate → N-Acetyl-D-glucosamine 6-phosphate + CoA + H+  (cytoplasm)
   Genes: 64841.1

4. phosphoacetylglucosamine mutase, EC 5.4.2.3
   N-Acetyl-D-glucosamine 6-phosphate ⇌ N-Acetyl-D-glucosamine 1-phosphate  (cytoplasm)
   Genes: 5238.1

5. UDP-N-acetylglucosamine diphosphorylase, EC 2.7.7.23
   N-Acetyl-D-glucosamine 1-phosphate + H+ + UTP → Diphosphate + UDP-N-acetyl-D-glucosamine  (cytoplasm)
   Genes: (6675.1) or (91373.1)

6. glucosamine-6-phosphate deaminase, EC 3.5.99.6
   D-Glucosamine 6-phosphate + H2O → D-Fructose 6-phosphate + Ammonium  (cytoplasm)
   Genes: (10007.1) or (132789.1)

7. N-Acetylneuraminate 9-phosphate pyruvate-lyase (pyruvate-phosphorylating)
   H2O + D-Mannose 6-phosphate + Phosphoenolpyruvate → 2-keto-3-deoxy-D-glycero-D-galactononic acid 9-phosphate + Phosphate  (cytoplasm)
   Genes: 54187.1

8. 2-keto-3deoxy-D-glycero-D-galactononic acid phosphohydrolase
   H2O + 2-keto-3-deoxy-D-glycero-D-galactononic acid 9-phosphate → 2-keto-3-deoxy-D-glycero-D-galactononic acid + Phosphate  (cytoplasm)

Subsystem: Aminosugar Metabolism